MNXR114805: 3-vinylbacteriochlorophyllide d 3(1)-hydratase

Reaction: 8,12-diethyl-3-vinylbacteriochlorophyllide d (MNXM162403) + H(+) (MNXM1) + H2O (WATER) = 8,12-Diethylbacteriochlorophyllide d (MNXM166693)
Mass and charge balanced.
Compounds:
- 8,12-diethyl-3-vinylbacteriochlorophyllide d (MNXM162403; chebi:90964), C34H33MgN4O3, charge -1, SMILES C=CC1=C(C)C2=CC3=[N+]4C(=C5CC(=O)C6=C5N5C(=C6CC)C=C6C(CC)=C(C)C7=[N+]6[Mg-2]54N2C1=C7)[C@@H](CCC(=O)[O-])[C@@H]3C
- H(+) (MNXM1; mnx:PROTON), H, charge 1, SMILES [H+]
- H2O (WATER; mnx:WATER), H2O, charge 0, SMILES [H]O[H]
- 8,12-Diethylbacteriochlorophyllide d (MNXM166693; keggC:C21432), C34H36MgN4O4, charge 0, SMILES CCC1=C(C)/C2=C/C3=C(C(C)O)C(C)=C4/C=C5\N=C(C6=C7C(=C(CC)/C(=C/C1=N2)N7[Mg]N43)C(=O)C6)[C@@H](CCC(=O)O)[C@@H]5C
EC numbers: 4.2.1.169 (3-vinylbacteriochlorophyllide d 3(1)-hydratase)

The same reaction in each source database:
- KEGG R11511: 8,12-Diethyl-3-vinylbacteriochlorophyllide d + H2O <=> 8,12-Diethylbacteriochlorophyllide d
